Complex: High-throughput cluster 122
Organism: Saccharomyces cerevisiae S288C
Source: YHTP2008, clusters from affinity purification and mass spectrometry

Subunits:
CAP1
CAP2
YER071C
YIR003W

Related known complex: F-actin capping protein complex; actin-assoicated proteins